Automatic matches of the figure's words to Homo sapiens gene names (unchecked): LEPR, TRADD, TRAF2, LIPG, MADD
Automatic matches of the figure's words to Mus musculus gene names (unchecked): Lepr, Tradd, Traf2, Rip, Lipg, Madd

Caption: Proposed signaling of TNF-α− and leptin-induced EL upregulation in primary placental ECs. TNF receptor (TNFR) can induce NF-κB–related gene expression via TNF receptor type 1–associated death domain protein (TRADD) and receptor-interacting serine/threonine-protein kinase (RIP), as well as via TNF receptor–associated factor 2 (TRAF2)/NF-κB–inducing kinase (NIK) (). Extracellular signal–related kinase (ERK)-1/2 can be activated by TNF receptor via MAP kinase activating death domain (MADD) () or via TNF receptor-associated factor 2 (). The leptin receptor (LEPR) can induce ERK1/2 activation via protein tyrosine phosphatase, non-receptor type 11 (SHP2)/growth factor receptor-bound protein 2 (GRB2) and/or NF-κB–related gene expression by insulin receptor substrate (IRS)/phosphatidylinositol 3-kinase (PI3K)/protein kinase B (PKB) signaling (). Inhibition of ERK1/2 signaling by UO126 had no effect on TNF-α− and leptin-induced upregulation of the EL gene (LIPG) expression, whereas the NF-κB inhibitor BAY completely abolished TNF-α−induced EL upregulation. BAY only in part (not significantly) block leptin-induced EL upregulation in primary placental ECs, suggesting that another pathway is involved.
Paper: Dysregulation of Placental Endothelial Lipase in Obese Women With Gestational Diabetes Mellitus. Martin Gauster, et al. Diabetes. 2011 Oct;60(10):2457-2464. PMC3178285, F5
Pathway figure: Proposed signaling of TNFA− and leptin-induced EL upregulation in primary placental ECs
